DREAM as a novel therapeutic target for anti-thrombotic agents
DREAM as a novel therapeutic target for anti-thrombotic agents. Jaehyung Cho. Pharmacol Res. ;117:283-287. PMC5316308, F2

Upon stimulation with an agonist such as CRP which induces GPVI-mediated signaling, DREAM binds to PI3K class Iβ (PI3K-Iβ) and facilitates the signal transduction pathway, thereby enhancing granule secretion and cytosolic Ca2+ levels. ADP-induced signaling pathways further activate αIIbβ3 integrin and amplify integrin outside-in signaling which also activates PI3K-Iβ through DREAM. Binding of fibrinogen to activated αIIbβ3 integrin results in platelet-platelet aggregation and thrombus formation. FcγR, Fcγ receptors; ITAM, immunoreceptor tyrosine-based activation motif; SFK, Src-family kinases.

Possible Homo sapiens genes, matched automatically to the figure's text: TEC, BTK, LAT, FYN, LYN, PLCG2, SYK, SRC
